pralidoxime
Electrophorus electricus, Comparative Toxicogenomics Database, MeSH C028797

Interactions in context:
- pralidoxime inhibits the reaction [Cholinesterase Inhibitors binds to and results in decreased activity of ACHE protein] (PMID 27551891)
- pralidoxime inhibits the reaction [Dichlorvos inhibits the reaction [ACHE protein results in increased hydrolysis of Acetylthiocholine analog]] (PMID 21600321)
- pralidoxime inhibits the reaction [Isoflurophate results in decreased activity of ACHE protein] (PMID 24065055, 24345352)
- pralidoxime inhibits the reaction [O,O-diethyl O-3,5,6-trichloro-2-pyridyl phosphate results in decreased activity of ACHE protein] (PMID 31872761)
- pralidoxime inhibits the reaction [Organophosphates binds to and results in decreased activity of ACHE protein] (PMID 27551891)
- pralidoxime inhibits the reaction [Paraoxon inhibits the reaction [ACHE protein results in increased hydrolysis of Acetylthiocholine analog]] (PMID 21600321)
- pralidoxime inhibits the reaction [Paraoxon results in decreased activity of ACHE protein] (PMID 24065055, 24345352, 31872761)
- pralidoxime inhibits the reaction [VX-agent results in decreased activity of ACHE protein] (PMID 24345352)

Effects on cell and tissue processes:
- pralidoxime inhibits the reaction [Cholinesterase Inhibitors results in increased peptidyl-serine modification] (PMID 27551891)
- pralidoxime inhibits the reaction [Organophosphates results in increased peptidyl-serine modification] (PMID 27551891)
